Protein–protein interaction networks between NAD+ and associated regulatory proteins implicated in heart aging
Targeting NAD+: is it a common strategy to delay heart aging?. Yang Yuan, et al. Cell Death Discov. 2022;8:230. PMC9042931, F4

The presented network is drawn by the JAVA-based platform Cytoscape 3.8.2 (http://cytoscape.org): the protein-protein interaction (PPI) data were merged by multiple databases of Kyoto Encyclopedia of Genes and Genomes (KEGG), Wiki pathway, NDEx, PSICQUIC, and String. At first, the data covering the overlap part of cardiac hypertrophy and aging pathway were collected, which were then merged with the NAD+-related pathway. The disconnected nodes have been removed. The blue nodes and lines indicate direct upstream factors of NAD+. The red nodes and lines indicate the direct outcome of NAD+. NAD+, placed in the center of the network, is associated with several regulatory proteins, especially the Sirtuins, FOXOs, and STATs families, and the oxidative stress-related pathways implicated in heart aging.

Automatic matches of the figure's words to Homo sapiens gene names (unchecked): BED, INS, STRADA, MTOR, SIRT3, FAS, RELA, BAX, FADD
Automatic matches of the figure's words to Mus musculus gene names (unchecked): Cor, cy, Ty, Strada, Das, Mtor, wal, Sirt3, Fas, ac, Rela, Bax, Dh, Fadd, Prot, amd
